Organism: Trichoderma erinaceum F1-1

Genes, in cluster order
- bgtA (XKY40847.1): UbiA-like terpene synthase BgtA
- bgtB (XKY40846.1): glucose-methanol-choline family oxidoreductase BgtB
- bgtC (XKY40844.1): cytochrome P450 monooxygenase BgtC
- bgtD (XKY40845.1): short-chain dehydrogenase/reductase BgtD

References: PMID 39623525

The cluster makes oxybergamotene D (FunBGCs FBGC00769).